Relations of Homo sapiens ST7-AS1 in Comparative Toxicogenomics Database, through Pathway Commons

ST7-AS1 is affected by S-(1,2-dichlorovinyl)-L-cysteine [PMID 35811015]; aflatoxin B1 [PMID 27153756]; all-trans-retinoic acid [PMID 23724009]; benzo[a]pyrene [PMID 32234424]; bisphenol A [PMID 27685785]; butanal [PMID 26079696]; dicrotophos [PMID 28302478]; entinostat [PMID 27188386]; lipopolysaccharide [PMID 35811015]; methylmercury chloride [PMID 28001369]; propofol [PMID 35238236]; thimerosal [PMID 27188386]; valproic acid [PMID 23179753, 25979313, 27188386].